Catsper1: innate immunity interactions
Curated in InnateDB. Organism: Mus musculus.

Sox5 physically associates with Catsper1 promoter (physical association; Catsper1 DNA). chromatin immunoprecipitation assay, testis, PMID 25101494
Sox9 physically associates with Catsper1 promoter (physical association; Catsper1 DNA). chromatin immunoprecipitation assay, testis, PMID 25101494